# Lymecycline Anti-Bacterial Action Pathway (SMP0123231)

Organism: Homo sapiens
Category: Metabolite Pathway / Drug Action

## Summary
Lymecycline is a broad-spectrum second-generation tetracycline antibiotic that is used for the treatment of acne and other bacterial infections. Lymecycline is administered orally or intramuscular/intravenous and travels through the blood stream to the site of infection where it inhibits the subunit 30S ribosomal protein S4 of ribosomes. Lymecycline, like other tetracyclines, exerts bacteriostatic actions on intracellular and extracellular bacteria, treating susceptible bacterial infections.9 It has been shown to be safe and effective in the treatment of moderate to severe acne. A caution when using is that lymecycline may cause esophageal irritation and ulceration. This can be prevented by drinking adequate fluids during administration. It also has the potential to cause photosensitivity and lead to renal tubular acidosis or hepatic toxicity. Patients with renal disease or severe hepatic disease should not be given this drug.

## Genes in the diagram
ompF

## Compounds and other labels in the diagram
Inhibition; Lymecycline; Protein

## References
PMID 29126136